# SNAI2
Type: protein
Organism: Homo sapiens
Identifier: O43623
Protein name: Zinc finger protein SNAI2

Targets:
- SNAI2 increases the expression of CCND1 by transcriptional regulation (indirect). PMID 21044962
- SNAI2 increases the expression of CD44 by transcriptional regulation (indirect). PMID 20509143
- SNAI2 increases the expression of CXCL12 by transcriptional regulation (indirect). PMID 22074556
- SNAI2 increases the expression of CXCR4 by transcriptional regulation (indirect). PMID 22074556
- SNAI2 increases the expression of JAG1 by transcriptional regulation (indirect). PMID 20509143
- SNAI2 increases the expression of MMP9 by transcriptional regulation (indirect). PMID 22074556
- SNAI2 increases the expression of VIM by transcriptional regulation. PMID 34638469
- SNAI2 represses the expression of CDH1 by transcriptional regulation. PMID 15311212
- SNAI2 represses the expression of ESR1 by transcriptional regulation (indirect). PMID 20509143
- SNAI2 represses the expression of HPGD by transcriptional regulation (indirect). PMID 17575121
- SNAI2 represses the expression of UBE2D3 by transcriptional regulation (indirect). PMID 21044962
- SNAI2 represses the expression of VDR by transcriptional regulation (indirect). PMID 18485278